A lipid-related gene of Homo sapiens (LIPID MAPS Proteome Database).

Function: Acts as a mediator of transcriptional repression by nuclear hormone receptors via recruitment of histone deacetylases (By similarity). Functions as an estrogen receptor (ER)-selective coregulator that potentiates the inhibitory activities of antiestrogens and represses the activity of estrogens. Competes with NCOA1 for modulation of ER transcriptional activity. Probably involved in regulating mitochondrial respiration activity and in aging. {ECO
Induction: Expression increases approximately 3-fold upon entry into G1 phase compared to other phases of the cell cycle. Also induced following inhibition of mitochondrial protein synthesis by thiamphenicol.
Similarity: Belongs to the prohibitin family.
Subcellular Location: Mitochondrion inner membrane . Cytoplasm {ECO
Subunit: Interacts with PHB, ESR1, HDAC1 and HDAC5 (By similarity). Interacts with ZNF703. Interacts with STOML2. {ECO
GO function: estrogen receptor binding (NAS)
GO process: mammary gland alveolus development (IEA); mammary gland branching involved in thelarche (IEA); negative regulation of intracellular estrogen receptor signaling pathway (IEA); negative regulation of mammary gland epithelial cell proliferation (IEA); negative regulation of transcription, DNA-templated (IDA); regulation of branching involved in mammary gland duct morphogenesis (IEA); transcription, DNA-templated (IEA)
GO component: extracellular vesicular exosome (IDA); mitochondrial inner membrane (ISS); mitochondrion (IDA); nuclear matrix (IDA); nucleus (ISS); protein complex (IDA)
Domains: Band 7 protein; Prohibitin

Together, these records describe PHB2, prohibitin 2 (Homo sapiens).